Organism: Persea americana (Avocado)

Sub-pathway: trans-cinnamate from L-phenylalanine
Step 1 of 1: Phenylalanine ammonia-lyase, gene PAL, UniProt P45727, EC 4.3.1.24
  L-phenylalanine = (E)-cinnamate + NH4(+) [RHEA:21384]
  Location: Cytoplasm
  Evidence for the pathway: curator inference

Pathway: trans-cinnamate biosynthesis (phenylpropanoid metabolism) in Persea americana (Avocado).
